Possible Homo sapiens genes, matched automatically to the figure's text: ACE2, TNF, IL6, IL10

Caption: Schematic diagram of PI3K and MAPK cell signaling pathways. Cross-talk of PI3K and MAPK pathways influence eventually each other to maintain organ functions through moderate expression of proinflammatory cytokines such as IL-1 ß, IL-6, IL17, and TNF-α. During COVID-19 infection, ACE2 receptor interaction may induce the receptor signaling. Subsequently, an adaptive immune response initiates through the PI3K, thereby increasing MAPK pathway activity and leading to proinflammatory cytokines production. ACE2 activation can also induce TLR signaling upon interaction with PAMPS, DAMPs, and fungal pathogens resulting in the exaggerated production of proinflammatory cytokines (E and F). Across cell membranes, low-dose corticosteroids bind to CRs and trigger PI3/Akt signals via downstream MAP kinases to suppress inflammation responses (A-D). The steroid binding indeed does interact with FleA, a specific receptor site for A. fumigatus and show an inhibitory activity against the entry of this fungus into the cell. Long-term and continual administration of high doses of corticosteroids in return limit PI3/Akt pathway resulting in the upregulation of proinflammatory cytokines but also the robust activation of FleA signaling pathway, thereby facilitating the entry of Aspergillus spores into cells (a-d).
Paper: Immunological response to COVID-19 and its role as a predisposing factor in invasive aspergillosis. Mahin Tavakoli, et al. Curr Med Mycol. 2020 Dec;6(4):75-79. PMC8226042, F1
Pathway figure: Immunological response to COVID-19 and its role as a predisposing factor in invasive aspergillosis
